S(alpha)-methyl-6-(2-quinolinylmethoxy)-2-naphthaleneacetic acid
Cavia porcellus, Comparative Toxicogenomics Database, MeSH C067525

S(alpha)-methyl-6-(2-quinolinylmethoxy)-2-naphthaleneacetic acid results in decreased activity of protein:
- ALOX5 (PMID 8482329)

Interactions in context:
- S(alpha)-methyl-6-(2-quinolinylmethoxy)-2-naphthaleneacetic acid binds to and results in decreased activity of CYSLTR1 protein (PMID 8482329)
